Organism: Homo sapiens
Source: CORUM
Cell line: HEK 293 cells
Purification: coimmunoprecipitation
Reference: PMID 25562428

Subunits (2):
- CRHR1 (corticotropin releasing hormone receptor 1): Corticotropin-releasing factor receptor 1
- PDZK1 (PDZ domain containing 1): Na(+)/H(+) exchange regulatory cofactor NHE-RF3

Complex: CRHR1-PDZK1 complex
The corticotropin-releasing factor receptor 1 (CRFR1) and serotonin 2A receptor (5-HT2AR) are linked to cellular mechanisms underlying stress anxiety and depression. Both receptors are members of the G protein-coupled receptor (GPCR) superfamily and encode class I PSD-95/DiscsLarge/Zona Occludens 1 (PDZ) binding motifs (-S/T-x-V/I/L) at the end of their carboxyl-terminal tails. The study identified PDZK1, also referred to as Na(+)/H(+) exchange regulatory cofactor 3 (NHERF3) as both a CRFR1- and 5-HT2AR-interacting protein. While PDZK1 interactions with CRFR1 are PDZ binding motif-dependent, PDZK1 associates with 5-HT2AR in a PDZ binding motif-independent manner and CRFR1 expression, but not 5-HT2AR expression, redistributes PDZK1 to the plasma membrane in PDZ binding motif-dependent manner. PDZK1, negatively regulates 5-HT2AR endocytosis and has no effect upon 5-HT2AR-mediated ERK1/2 phosphorylation. In contrast, PDZK1 overexpression does not affect CRFR1 endocytosis, but selectively increases CRFR1-stimulated ERK1/2 phosphorylation. Similar to what has been previously reported for PSD-95 and SAP97, PDZK1 positively influences 5-HT2AR-stimulated inositol phosphate formation, but does not contribute to the regulation of CRFR1-mediated cAMP signaling. Taken together, these results indicate that PDZK1 differentially regulates the signaling and trafficking of CRFR1 and 5-HT2AR via PDZ-dependent and -independent mechanisms, respectively (PMID: 25562428).
Functions: G protein-coupled receptor signaling pathway; response to corticotropin-releasing hormone; regulation of ERK1 and ERK2 cascade
